Curated chemical-gene interactions, Comparative Toxicogenomics Database
Organism: Homo sapiens

The compound results in increased secretion of protein:
- HMGB1, IL1A (PMID 39608440)
- LDHA (PMID 37660997)

The compound results in increased cleavage of protein:
- CASP3, GSDME (PMID 39608440)

The compound results in decreased phosphorylation of protein:
- EGFR (PMID 28787001)
- IQGAP1 (PMID 33087447)

The compound results in decreased expression of protein:
- IKBKB (PMID 22242139)
- POU5F1 (PMID 28787001)

The compound results in decreased activity of protein:
- EGFR (PMID 21322567)

The compound results in decreased activity of protein mutant form:
- EGFR (PMID 21322567)

The compound affects the localization of protein alternative form:
- SET (PMID 36534342)

Interactions in context:
- AKT1 protein affects the reaction [[CALM2 protein affects the susceptibility to the compound] which results in increased cleavage of CASP3 protein] (PMID 36460225)
- BAX protein affects the reaction [[CALM2 protein affects the susceptibility to the compound] which results in increased cleavage of CASP3 protein] (PMID 36460225)
- [CALM2 protein affects the susceptibility to the compound] which affects the expression of BAX protein (PMID 36460225)
- BBC3 protein affects the reaction [[CALM2 protein affects the susceptibility to the compound] which results in increased cleavage of CASP3 protein] (PMID 36460225)
- CALM2 protein affects the susceptibility to the compound (PMID 36460225)
- [CALM2 protein affects the susceptibility to the compound] which affects the localization of DIABLO protein (PMID 36460225)
- [CALM2 protein affects the susceptibility to the compound] which results in increased cleavage of CASP3 protein (PMID 36460225)
- MCL1 protein affects the reaction [[CALM2 protein affects the susceptibility to the compound] which results in increased cleavage of CASP3 protein] (PMID 36460225)
- CASP3 protein promotes the reaction [the compound results in increased cleavage of GSDME protein] (PMID 39608440)
- CASP3 protein promotes the reaction [the compound results in increased secretion of HMGB1 protein] (PMID 39608440)
- CASP3 protein promotes the reaction [the compound results in increased secretion of IL1A protein] (PMID 39608440)
- the compound inhibits the reaction [EGF protein results in increased expression of EHMT2 protein] (PMID 28787001)
- the compound inhibits the reaction [EGF protein results in increased expression of POU5F1 protein] (PMID 28787001)
- GSDME protein promotes the reaction [the compound results in increased secretion of HMGB1 protein] (PMID 39608440)
- GSDME protein promotes the reaction [the compound results in increased secretion of IL1A protein] (PMID 39608440)
- the compound inhibits the reaction [[Smoke results in increased abundance of Particulate Matter] which results in increased expression of MUC5AC mRNA] (PMID 31944254)
- the compound results in decreased activity of [RELA protein binds to NFKB1 protein] (PMID 22242139)

Effects on cell and tissue processes:
- AKT1 protein affects the reaction [[CALM2 protein affects the susceptibility to the compound] which affects apoptotic process], in Stomach, Cell Line, Tumor (PMID 36460225)
- BAX protein affects the reaction [[CALM2 protein affects the susceptibility to the compound] which affects apoptotic process], in Stomach, Cell Line, Tumor (PMID 36460225)
- BBC3 protein affects the reaction [[CALM2 protein affects the susceptibility to the compound] which affects apoptotic process], in Stomach, Cell Line, Tumor (PMID 36460225)
- benzyloxycarbonyl-valyl-alanyl-aspartic acid inhibits the reaction [[CALM2 protein affects the susceptibility to the compound] which affects apoptotic process], in Stomach, Cell Line, Tumor (PMID 36460225)
- [CALM2 protein affects the susceptibility to the compound] which affects apoptotic process, in Stomach, Cell Line, Tumor (PMID 36460225)
- MCL1 protein affects the reaction [[CALM2 protein affects the susceptibility to the compound] which affects apoptotic process], in Stomach, Cell Line, Tumor (PMID 36460225)
- the compound results in decreased ATP biosynthetic process, in Hepatocytes, Cells, Cultured (PMID 29655783)
- the compound promotes the reaction [betulin results in increased cell death], in A549 Cells (PMID 27447558)
- the compound results in increased cell death, in A549 Cells (PMID 27447558)
- the compound results in increased cell death, in Pluripotent Stem Cells, Myocytes, Cardiac (PMID 31533062)
- betulin promotes the reaction [the compound results in increased cell death], in A549 Cells (PMID 27447558)
- the compound results in decreased cellular metabolic process, in Stomach, Cell Line, Tumor (PMID 36460225)
- AKT1 protein affects the reaction [[CALM2 protein affects the susceptibility to the compound] which affects cellular metabolic process], in Stomach, Cell Line, Tumor (PMID 36460225)
- BAX protein affects the reaction [[CALM2 protein affects the susceptibility to the compound] which affects cellular metabolic process], in Stomach, Cell Line, Tumor (PMID 36460225)
- BBC3 protein affects the reaction [[CALM2 protein affects the susceptibility to the compound] which affects cellular metabolic process], in Stomach, Cell Line, Tumor (PMID 36460225)
- [CALM2 protein affects the susceptibility to the compound] which affects cellular metabolic process, in Stomach, Cell Line, Tumor (PMID 36460225)
- FOXO3 protein affects the reaction [[CALM2 protein affects the susceptibility to the compound] which affects cellular metabolic process], in Stomach, Cell Line, Tumor (PMID 36460225)
- MCL1 protein affects the reaction [[CALM2 protein affects the susceptibility to the compound] which affects cellular metabolic process], in Stomach, Cell Line, Tumor (PMID 36460225)
- [CALM2 protein affects the susceptibility to the compound] which affects cysteine-type endopeptidase activity, in Stomach, Cell Line, Tumor (PMID 36460225)
- the compound results in increased establishment of protein localization to chromatin, in Breast, Cell Line, Tumor (PMID 36534342)
- [the compound results in increased establishment of protein localization to chromatin] which binds to SET protein alternative form, in Breast, Cell Line, Tumor (PMID 36534342)
- the compound results in decreased histone H3-K9 methylation, in Lung, Cell Line, Tumor (PMID 28787001)
- the compound results in increased negative regulation of ATP biosynthetic process, in Intestines, Jejunum, Spheroids, Cellular (PMID 37660997)
- the compound results in increased negative regulation of cell population proliferation, in HaCaT Cells, Face, Sebaceous Glands, Cell Line, Transformed (PMID 39608440)
- the compound results in decreased peptidyl-tyrosine phosphorylation, in Lung, Cell Line, Tumor (PMID 33087447)
- [the compound results in decreased peptidyl-tyrosine phosphorylation] which results in decreased phosphorylation of IQGAP1 protein, in Lung, Cell Line, Tumor (PMID 33087447)
- the compound results in increased positive regulation of cell death, in Mammary Glands, Human, Cell Line, Tumor (PMID 25330770)
- the compound results in increased positive regulation of pyroptosis, in HaCaT Cells, Face, Sebaceous Glands, Cell Line, Transformed (PMID 39608440)
- CASP3 protein promotes the reaction [the compound results in increased positive regulation of pyroptosis], in HaCaT Cells, Face, Sebaceous Glands, Cell Line, Transformed (PMID 39608440)
- GSDME protein promotes the reaction [the compound results in increased positive regulation of pyroptosis], in HaCaT Cells, Face, Sebaceous Glands, Cell Line, Transformed (PMID 39608440)
- the compound affects protein import into nucleus, in Breast, Cell Line, Tumor (PMID 36534342)
- [the compound affects protein import into nucleus] which results in increased import of SET protein alternative form, in Breast, Cell Line, Tumor (PMID 36534342)
- [CALM2 protein affects the susceptibility to the compound] which affects release of cytochrome c from mitochondria, in Cytosol (PMID 36460225)
- [Gefitinib results in decreased response to antineoplastic agent] which results in decreased susceptibility to the compound, in Mouth, Cell Line, Tumor (PMID 23582742)
- the compound results in decreased sarcomere organization, in Pluripotent Stem Cells, Myocytes, Cardiac (PMID 31533062)

Compound: Afatinib (MeSH D000077716)
